Pathway: NAD(+) biosynthesis
Organism: Chlorobium chlorochromatii (strain CaD3)

Class: Cofactor biosynthesis

Sub-pathway: deamido-NAD(+) from nicotinate D-ribonucleotide
Step 1 of 1: Probable nicotinate-nucleotide adenylyltransferase, gene nadD (Cag_0069), UniProt Q3ANY3, EC 2.7.7.18
  nicotinate beta-D-ribonucleotide + ATP + H(+) = deamido-NAD(+) + diphosphate [RHEA:22860]
  Evidence for the pathway: by sequence model
